Organism: Salmonella typhi

Sub-pathway: propanoate from L-threonine
Step 4 of 4: Propionate kinase, gene tdcD (STY3424), UniProt Q8Z3K5, EC 2.7.2.15
  propanoate + ATP = propanoyl phosphate + ADP [RHEA:23148]
  Cofactors: Mg(2+)
  Evidence for the pathway: by sequence model

Pathway: L-threonine degradation via propanoate pathway (amino-acid degradation) in Salmonella typhi.
